Organism: Clostridium cellulolyticum H10
Source: RegPrecise 3
Regulator type: RNA regulatory element
Size: 1 genes in 1 operons
Method: comparative genomics reconstruction; positions are relative to the first gene's start codon

Regulated operons:
- serS. Element: AAAAACAGCGATTAT... at -286 (score 96.6). Genes: serS (Ccel_3183): Seryl-tRNA synthetase (EC 6.1.1.11).

Regulon: T-box(Ser) regulon
Biological process: Amino acid metabolism
Effector: Ser-tRNA
Regulator family: RF00230
Regulog: T-box(Ser) - Clostridiaceae
